nuclear pore complex protein Nup121
KEGG ortholog K14316
Symbol: POM121, NUP121

## Pathways
* Nucleocytoplasmic transport (map03013)
* Amyotrophic lateral sclerosis (map05014)

## Functional classification
* KEGG Orthology (KO) > Brite Hierarchies > Protein families: genetic information processing > Messenger RNA biogenesis
* Messenger RNA biogenesis > Eukaryotic type > mRNA surveillance and transport factors > Transport factors > Nuclear pore complex

## Genes in model organisms
* Homo sapiens (human): POM121C, POM121L2, POM121
* Mus musculus (house mouse): Pom121, Pom121l2
* Drosophila melanogaster (fruit fly): CG14712
* Rattus norvegicus (rat): Pom121, Pom121l2
* Danio rerio (zebrafish): pom121

## Cross-references
* GO: 0017056
* TC: 1.I.1.1

## References
* Stavru F et al. Nuclear pore complex assembly and maintenance in POM121- and gp210-deficient cells. J Cell Biol 173:477-83 (2006) doi:10.1083/jcb.200601002
* Funakoshi T et al. Two distinct human POM121 genes: requirement for the formation of nuclear pore complexes. FEBS Lett 581:4910-6 (2007) doi:10.1016/j.febslet.2007.09.021
